Methionine Biosynthesis short (SEED subsystem)

Functional roles, each with the reactions it catalyses.

Homoserine kinase (EC 2.7.1.39)
  rxn01300: ATP + L-Homoserine <=> ADP + H+ + O-Phospho-L-homoserine
Homoserine dehydrogenase (EC 1.1.1.3)
  rxn01301: NAD + L-Homoserine <=> NADH + H+ + L-Aspartate4-semialdehyde
  rxn01302: NADP + L-Homoserine <=> NADPH + H+ + L-Aspartate4-semialdehyde
Homoserine O-acetyltransferase (EC 2.3.1.31)
  rxn01303: Acetyl-CoA + L-Homoserine => CoA + O-Acetyl-L-homoserine
O-acetylhomoserine sulfhydrylase (EC 2.5.1.49)
  rxn00952: H2S + O-Acetyl-L-homoserine => Acetate + Homocysteine
  rxn06078: H2S2O3 + O-Acetyl-L-homoserine + trdrd <=> Acetate + H+ + Sulfite + Homocysteine + trdox
5-methyltetrahydrofolate--homocysteine methyltransferase (EC 2.1.1.13)
  rxn00693: Homocysteine + 5-Methyltetrahydrofolate => L-Methionine + Tetrahydrofolate
Methionine synthase activation domain (EC 2.1.1.13)
  rxn00693: Homocysteine + 5-Methyltetrahydrofolate => L-Methionine + Tetrahydrofolate
Homoserine O-succinyltransferase (EC 2.3.1.46)
  rxn01304: Succinyl-CoA + L-Homoserine => CoA + O-Succinyl-L-homoserine
Cystathionine gamma-synthase (EC 2.5.1.48)
  rxn00740: H2O + O-Succinyl-L-homoserine => NH3 + Succinate + H+ + 2-Oxobutyrate
  rxn01816: L-Cysteine + O-Succinyl-L-homoserine => Succinate + H+ + Cystathionine
  rxn02302: L-Cysteine + O-Acetyl-L-homoserine => Acetate + H+ + Cystathionine
Cystathionine gamma-lyase (EC 4.4.1.1)
  rxn00566: H2O + L-Cysteine <=> NH3 + Pyruvate + H+ + H2S
  rxn00742: H2O + Cystathionine <=> NH3 + L-Cysteine + 2-Oxobutyrate
Cystathionine beta-lyase (EC 4.4.1.8)
  rxn00566: H2O + L-Cysteine <=> NH3 + Pyruvate + H+ + H2S
  rxn00950: H2O + Cystathionine <=> NH3 + Pyruvate + Homocysteine
Cystathionine beta-synthase (EC 4.2.1.22)
  rxn00953: L-Serine + Homocysteine <=> H2O + Cystathionine
5-methyltetrahydropteroyltriglutamate--homocysteine methyltransferase (EC 2.1.1.14)
  rxn03052: Homocysteine + 5-Methyltetrahydropteroyltri-L-glutamate => L-Methionine + Tetrahydropteroyltri-L-glutamate
  rxn11944: S-Adenosyl-homocysteine + H+ + 5-Methyltetrahydropteroyltri-L-glutamate => S-Adenosyl-L-methionine + Tetrahydropteroyltri-L-glutamate

Class: Experimental Subsystems